MNXR182106: phosphatidylserine decarboxylase

Reaction: CO2 (MNXM13) + PE(20:1(11Z)/18:3(9Z,12Z,15Z)) (MNXM32606) = PS(20:1(11Z)/18:3(9Z,12Z,15Z)) (MNXM32607)
Mass and charge balanced.
EC numbers: 4.1.1.65 (phosphatidylserine decarboxylase)

The same reaction in each source database:
- ModelSEED rxn36972 (phosphatidylserine decarboxylase; PHOSPHASERDECARB-RXN.c.metaexp.CPD-8386_CPD-8400; PS decarboxylase; phosphatidyl-L-serine carboxy-lyase; phosphatidyl-L-serine carboxy-lyase (phosphatidylethanolamine-forming)): H+ + 1-(11Z-eicosenoyl)-2-(9Z,12Z,15Z-octadecadienoyl)-sn-glycero-3-phosphoserine = CO2 + 1-(11Z-eicosenoyl)-2-(9Z,12Z,15Z-octadecatrienoyl)-sn-glycero-3-phosphoethanolamine
- ModelSEED rxn36995 (phosphatidylserine decarboxylase; PHOSPHASERDECARB-RXN.m.metaexp.CPD-8386_CPD-8400; PS decarboxylase; phosphatidyl-L-serine carboxy-lyase; phosphatidyl-L-serine carboxy-lyase (phosphatidylethanolamine-forming)): H+ + 1-(11Z-eicosenoyl)-2-(9Z,12Z,15Z-octadecadienoyl)-sn-glycero-3-phosphoserine = CO2 + 1-(11Z-eicosenoyl)-2-(9Z,12Z,15Z-octadecatrienoyl)-sn-glycero-3-phosphoethanolamine
